Mammary gland development: embryonic development - stage 1 of 4
Homo sapiens pathway, WikiPathways WP2813
Classified as: regulatory pathway; milk secreting cell; germ line stem cell

The mammary gland development can be subdivided into four stages of development: (1) embryonic development, (2) puberty, (3) pregnancy and lactation and (4) involution. In the embryonic development, a pair of mammary lines (ectoderm) arises, which gives origin to a pair of placodes. Then, each placode penetrates the underlying mesoderm. This results in the formation of the primary mammary gland Smalley et al.
NRG3 is a signal for placode formation. Besides that, it influences cell fate: it binds to its receptor, ERBB4, and induces MYC, which decreases expression of the integrins ITGA6 and ITGB1. The result is a change in cell adhesion and proliferation and consequent exit from the stem cell compartment Panchal et al.
Another process that should be highlighted in the embryonic development is the epithelial to mesenchymal transition (EMT). ZEB2 is an EMT regulator. It represses many genes (eg. CCND1, SFRP1, MIR200A, MIR200B, MIR429, TERT, CDH1, CLDN4 and ALPL), and also upregulates mesenchymal markers Katoh et al. CCND1 and SFRP1 are related to cell proliferation, and SFRP1 are also related to WNT signaling pathway. MIR200A, MIR200B and MIR429 are microRNAs. TERT is responsible for elongation of telomere ends. CDH1 and CLDN4 are associated with cell adhesion, and ALPL may play a role in skeletal mineralization. Many genes modulate ZEB2. Some of these are shown in the figure Katoh et al. TGFB1, TNF and IL1 are cytokines and AKT1 plays a role in many processes like cell proliferation, survival and growth. Hedgehog signals upregulate ZEB2 via TGFB1 Katoh et al.

Interactions (the order is not curated; it follows the arrows of the diagram):
1. [Embryonic development] -> [Puberty]
2. [Puberty] -> [Pregnancy and lactation]
3. [Pregnancy and lactation] -> [Involution]
4. Hypoxia signals -> ZEB2 (dashed line; PMID 19424592)
5. ZEB2 -| CCND1 (PMID 19424592)
6. ZEB2 -| SFRP1 (PMID 19424592)
7. ZEB2 -| MIR200A (PMID 19424592)
8. ZEB2 -| MIR200B (PMID 19424592)
9. ZEB2 -| MIR429 (PMID 19424592)
10. ZEB2 -| TERT (PMID 19424592)
11. ZEB2 -| CDH1 (PMID 19424592)
12. ZEB2 -| CLDN4 (PMID 19424592)
13. ZEB2 -| ALPL (PMID 19424592)
14. ZEB2 -> Mesenchymal markers (PMID 19424592)
15. Hedgehog signals -> TGFB1 (dashed line; PMID 19424592)
16. TGFB1 -> ZEB2 (dashed line; PMID 19424592)
17. TNF -> ZEB2 (dashed line; PMID 19424592)
18. IL1 -> ZEB2 (dashed line; PMID 19424592)
19. AKT1 -> ZEB2 (dashed line; PMID 19424592)
20. NRG3 -> ERBB4 (PMID 17880691)
21. ERBB4 -> MYC (dashed line; PMID 17880691)
22. MYC -| ITGA6 (dashed line; PMID 17880691)
23. MYC -| ITGB1 (dashed line; PMID 17880691)

Genes and proteins (18): MIR429, MIR200B, MYC, SFRP1, ITGA6, ALPL, ZEB2, CLDN4, TERT, ERBB4, ITGB1, TGFB1, NRG3, MIR200A, CCND1, AKT1, CDH1, TNF

Linked pathways: Puberty; Involution; Pregnancy and lactation; Embryonic development
Diagram labels: Mammary gland development pathway; Cell junction
References:
- Panchal H et al. (2007) Neuregulin3 alters cell fate in the epidermis and mammary gland. BMC Dev Biol. PMID 17880691
- Katoh M (2009) Integrative genomic analyses of ZEB2: Transcriptional regulation of ZEB2 based on SMADs, ETS1, HIF1alpha, POU/OCT, and NF-kappaB. Int J Oncol. PMID 19424592
- Smalley M et al. (2003) Stem cells and breast cancer: A field in transit. Nat Rev Cancer. PMID 14668814